MNXR142832: Episterol ester hydrolase (yeast specific)

Reaction: 4 hexadecanoate + 131 (9Z)-hexadecenoate + 54 (9Z)-octadecenoate + 2 episterol + 2 hexacosanoate + 6 octadecanoate + 3 tetradecanoate = 2 Episterol ester (yeast specific) + 200 H2O
Not balanced or not checked.
Compounds:
- hexadecanoate (MNXM108; chebi:7896), C16H31O2, charge -1, SMILES CCCCCCCCCCCCCCCC(=O)[O-]
- (9Z)-hexadecenoate (MNXM1107900; chebi:32372), C16H29O2, charge -1, SMILES CCCCCC/C=C\CCCCCCCC(=O)[O-]
- (9Z)-octadecenoate (MNXM1364393; chebi:30823), C18H33O2, charge -1, SMILES CCCCCCCC/C=C\CCCCCCCC(=O)[O-]
- episterol (MNXM1370094; chebi:23929), C28H46O, charge 0, SMILES C=C(CC[C@@H](C)[C@H]1CC[C@H]2C3=CC[C@H]4C[C@@H](O)CC[C@]4(C)[C@H]3CC[C@]12C)C(C)C
- hexacosanoate (MNXM1833; chebi:31013), C26H51O2, charge -1, SMILES CCCCCCCCCCCCCCCCCCCCCCCCCC(=O)[O-]
- octadecanoate (MNXM236; chebi:25629), C18H35O2, charge -1, SMILES CCCCCCCCCCCCCCCCCC(=O)[O-]
- tetradecanoate (MNXM314; chebi:30807), C14H27O2, charge -1, SMILES CCCCCCCCCCCCCC(=O)[O-]
- Episterol ester (yeast specific) (MNXM147102; biggM:epistest_SC)
- H2O (WATER; mnx:WATER), H2O, charge 0, SMILES [H]O[H]

The same reaction in each source database:
- BiGG EPISTESTH_SC (Episterol ester hydrolase (yeast specific)): H+ + 0.02 Hexadecanoate (n-C16:0) + 0.655 Hexadecenoate (n-C16:1) + 0.03 Octadecanoate (n-C18:0) + 0.27 Octadecenoate (n-C18:1) + 0.015 Tetradecanoate (n-C14:0) + 0.01 Episterol C28H46O + 0.01 Hexacosanoate  n C260  C26H51O2 = H2O H2O + 0.01 Episterol ester  yeast specific C1695H2995O101
- BiGG EPISTESTH_SCe (Episterol ester hydrolase yeast specific extracellular): H+ + 0.02 Hexadecanoate (n-C16:0) + 0.655 Hexadecenoate (n-C16:1) + 0.03 Octadecanoate (n-C18:0) + 0.27 Octadecenoate (n-C18:1) + 0.015 Tetradecanoate (n-C14:0) + 0.01 Episterol C28H46O + 0.01 Hexacosanoate  n C260  C26H51O2 = H2O H2O + 0.01 Episterol ester  yeast specific C1695H2995O101
